Sodium Chloride (part 2 of 12)
Homo sapiens, Comparative Toxicogenomics Database, MeSH D012965

- [Sodium Chloride co-treated with Furaldehyde] results in increased expression of C1ORF116 protein (PMID 38598786)
- [Sodium Chloride co-treated with pyrogallol 1,3-dimethyl ether] results in decreased expression of and affects the localization of C1ORF116 protein (PMID 38598786)
- [Sodium Chloride co-treated with pyrogallol 1,3-dimethyl ether] results in decreased expression of C1ORF116 protein (PMID 38598786)
- [Sodium Chloride co-treated with Furaldehyde] results in decreased expression of and affects the localization of C6ORF132 protein (PMID 38598786)
- [Sodium Chloride co-treated with Furaldehyde] results in increased expression of and affects the localization of CA2 protein (PMID 38598786)
- [Sodium Chloride co-treated with Furaldehyde] results in increased expression of CA2 protein (PMID 38598786)
- [Sodium Chloride co-treated with pyrogallol 1,3-dimethyl ether] results in decreased expression of CA2 protein (PMID 38598786)
- [Sodium Chloride co-treated with Furaldehyde] results in decreased expression of CAD protein (PMID 38598786)
- [Sodium Chloride co-treated with Furaldehyde] results in increased expression of and affects the localization of CAD protein (PMID 38598786)
- [Sodium Chloride co-treated with pyrogallol 1,3-dimethyl ether] results in decreased expression of and affects the localization of CAD protein (PMID 38598786)
- [Sodium Chloride co-treated with pyrogallol 1,3-dimethyl ether] results in increased expression of CAD protein (PMID 38598786)
- [Sodium Chloride co-treated with Furaldehyde] results in increased expression of CALD1 protein (PMID 38598786)
- [Sodium Chloride co-treated with pyrogallol 1,3-dimethyl ether] results in decreased expression of CALD1 protein (PMID 38598786)
- [Sodium Chloride co-treated with pyrogallol 1,3-dimethyl ether] results in increased expression of and affects the localization of CALD1 protein (PMID 38598786)
- [Sodium Chloride co-treated with Furaldehyde] results in decreased expression of and affects the localization of CALM1 protein (PMID 38598786)
- [Sodium Chloride co-treated with Furaldehyde] results in decreased expression of CALM1 protein (PMID 38598786)
- [Sodium Chloride co-treated with pyrogallol 1,3-dimethyl ether] results in increased expression of and affects the localization of CALM1 protein (PMID 38598786)
- [Sodium Chloride co-treated with pyrogallol 1,3-dimethyl ether] results in decreased expression of and affects the localization of CALR protein (PMID 38598786)
- [Sodium Chloride co-treated with Furaldehyde] results in increased expression of CALU protein (PMID 38598786)
- [Sodium Chloride co-treated with Furaldehyde] results in decreased expression of CAMK2D protein (PMID 38598786)
- [Sodium Chloride co-treated with Furaldehyde] results in increased expression of and affects the localization of CAMK2D protein (PMID 38598786)
- [Sodium Chloride co-treated with pyrogallol 1,3-dimethyl ether] results in decreased expression of and affects the localization of CAMK2D protein (PMID 38598786)
- [Sodium Chloride co-treated with pyrogallol 1,3-dimethyl ether] results in increased expression of CAMK2D protein (PMID 38598786)
- [Sodium Chloride co-treated with Furaldehyde] results in decreased expression of CAND1 protein (PMID 38598786)
- [Sodium Chloride co-treated with Furaldehyde] results in increased expression of and affects the localization of CAND1 protein (PMID 38598786)
- [Sodium Chloride co-treated with pyrogallol 1,3-dimethyl ether] results in decreased expression of and affects the localization of CAND1 protein (PMID 38598786)
- [Sodium Chloride co-treated with Furaldehyde] results in decreased expression of and affects the localization of CANX protein (PMID 38598786)
- [Sodium Chloride co-treated with Furaldehyde] results in increased expression of CANX protein (PMID 38598786)
- [Sodium Chloride co-treated with pyrogallol 1,3-dimethyl ether] results in increased expression of and affects the localization of CANX protein (PMID 38598786)
- [Sodium Chloride co-treated with Furaldehyde] results in increased expression of and affects the localization of CAP1 protein (PMID 38598786)
- [Sodium Chloride co-treated with Furaldehyde] results in increased expression of and affects the localization of CAPG protein (PMID 38598786)
- [Sodium Chloride co-treated with Furaldehyde] results in increased expression of CAPG protein (PMID 38598786)
- [Sodium Chloride co-treated with pyrogallol 1,3-dimethyl ether] results in decreased expression of and affects the localization of CAPG protein (PMID 38598786)
- [Sodium Chloride co-treated with pyrogallol 1,3-dimethyl ether] results in decreased expression of CAPG protein (PMID 38598786)
- [Sodium Chloride co-treated with Furaldehyde] results in increased expression of and affects the localization of CAPN1 protein (PMID 38598786)
- [Sodium Chloride co-treated with pyrogallol 1,3-dimethyl ether] results in decreased expression of and affects the localization of CAPN1 protein (PMID 38598786)
- Sodium Chloride inhibits the reaction [Ethanol results in increased expression of CAPN1 protein] (PMID 33516933)
- [Sodium Chloride co-treated with Furaldehyde] results in increased expression of and affects the localization of CAPN2 protein (PMID 38598786)
- [Sodium Chloride co-treated with pyrogallol 1,3-dimethyl ether] results in decreased expression of and affects the localization of CAPN2 protein (PMID 38598786)
- [Sodium Chloride co-treated with Furaldehyde] results in increased expression of and affects the localization of CAPNS1 protein (PMID 38598786)
- [Sodium Chloride co-treated with pyrogallol 1,3-dimethyl ether] results in decreased expression of and affects the localization of CAPNS1 protein (PMID 38598786)
- [Sodium Chloride co-treated with Furaldehyde] results in decreased expression of and affects the localization of CAPRIN1 protein (PMID 38598786)
- [Sodium Chloride co-treated with pyrogallol 1,3-dimethyl ether] results in increased expression of and affects the localization of CAPRIN1 protein (PMID 38598786)
- [Sodium Chloride co-treated with Furaldehyde] results in increased expression of and affects the localization of CAPZA1 protein (PMID 38598786)
- [Sodium Chloride co-treated with Furaldehyde] results in increased expression of CAPZB protein (PMID 38598786)
- [Sodium Chloride co-treated with pyrogallol 1,3-dimethyl ether] results in decreased expression of CAPZB protein (PMID 38598786)
- [Sodium Chloride co-treated with Furaldehyde] results in decreased expression of and affects the localization of CARHSP1 protein (PMID 38598786)
- [Sodium Chloride co-treated with pyrogallol 1,3-dimethyl ether] results in decreased expression of CARHSP1 protein (PMID 38598786)
- [Sodium Chloride co-treated with pyrogallol 1,3-dimethyl ether] results in increased expression of and affects the localization of CARHSP1 protein (PMID 38598786)
- [Sodium Chloride co-treated with Furaldehyde] results in increased expression of and affects the localization of CARS1 protein (PMID 38598786)
- [Sodium Chloride co-treated with pyrogallol 1,3-dimethyl ether] results in decreased expression of CARS1 protein (PMID 38598786)
- puerarin inhibits the reaction [Sodium Chloride results in increased expression of CASP1 protein] (PMID 37865300)
- SIRT1 protein promotes the reaction [puerarin inhibits the reaction [Sodium Chloride results in increased expression of CASP1 protein]] (PMID 37865300)
- [Sodium Chloride co-treated with Furaldehyde] results in decreased expression of CASP1 protein (PMID 38598786)
- [Sodium Chloride co-treated with Furaldehyde] results in increased expression of and affects the localization of CASP1 protein (PMID 38598786)
- [Sodium Chloride co-treated with pyrogallol 1,3-dimethyl ether] results in decreased expression of and affects the localization of CASP1 protein (PMID 38598786)
- [Sodium Chloride co-treated with pyrogallol 1,3-dimethyl ether] results in increased expression of CASP1 protein (PMID 38598786)
- [Sodium Chloride co-treated with Furaldehyde] results in increased expression of CASP14 protein (PMID 38598786)
- [Sodium Chloride co-treated with pyrogallol 1,3-dimethyl ether] results in decreased expression of CASP14 protein (PMID 38598786)
- puerarin inhibits the reaction [Sodium Chloride results in increased cleavage of CASP3 protein] (PMID 37865300)
- SIRT1 protein promotes the reaction [puerarin inhibits the reaction [Sodium Chloride results in increased cleavage of CASP3 protein]] (PMID 37865300)
- Sodium Chloride inhibits the reaction [Ethanol results in increased cleavage of CASP3 protein] (PMID 33516933)
- [Sodium Chloride co-treated with Furaldehyde] results in increased expression of and affects the localization of CAST protein (PMID 38598786)
- [Sodium Chloride co-treated with pyrogallol 1,3-dimethyl ether] results in decreased expression of and affects the localization of CAST protein (PMID 38598786)
- puerarin inhibits the reaction [Sodium Chloride results in decreased activity of CAT protein] (PMID 37865300)
- SIRT1 protein promotes the reaction [puerarin inhibits the reaction [Sodium Chloride results in decreased activity of CAT protein]] (PMID 37865300)
- [Sodium Chloride co-treated with Furaldehyde] results in decreased expression of and affects the localization of CAV1 protein (PMID 38598786)
- [Sodium Chloride co-treated with pyrogallol 1,3-dimethyl ether] results in increased expression of and affects the localization of CAV1 protein (PMID 38598786)
- [Sodium Chloride co-treated with Furaldehyde] results in decreased expression of and affects the localization of CAV2 protein (PMID 38598786)
- [Sodium Chloride co-treated with pyrogallol 1,3-dimethyl ether] results in increased expression of and affects the localization of CAV2 protein (PMID 38598786)
- [Sodium Chloride co-treated with Furaldehyde] results in decreased expression of and affects the localization of CAVIN1 protein (PMID 38598786)
- [Sodium Chloride co-treated with Furaldehyde] results in increased expression of CAVIN1 protein (PMID 38598786)
- [Sodium Chloride co-treated with pyrogallol 1,3-dimethyl ether] results in decreased expression of CAVIN1 protein (PMID 38598786)
- [Sodium Chloride co-treated with pyrogallol 1,3-dimethyl ether] results in increased expression of and affects the localization of CAVIN1 protein (PMID 38598786)
- [Sodium Chloride co-treated with pyrogallol 1,3-dimethyl ether] results in decreased expression of and affects the localization of CBR1 protein (PMID 38598786)
- [Sodium Chloride co-treated with pyrogallol 1,3-dimethyl ether] results in decreased expression of CCDC124 protein (PMID 38598786)
- [Sodium Chloride co-treated with pyrogallol 1,3-dimethyl ether] results in increased expression of and affects the localization of CCDC124 protein (PMID 38598786)
- [Sodium Chloride co-treated with Furaldehyde] results in increased expression of and affects the localization of CCT2 protein (PMID 38598786)
- [Sodium Chloride co-treated with pyrogallol 1,3-dimethyl ether] results in decreased expression of and affects the localization of CCT2 protein (PMID 38598786)
- [Sodium Chloride co-treated with Furaldehyde] results in increased expression of and affects the localization of CCT3 protein (PMID 38598786)
- [Sodium Chloride co-treated with pyrogallol 1,3-dimethyl ether] results in decreased expression of and affects the localization of CCT3 protein (PMID 38598786)
- [Sodium Chloride co-treated with Furaldehyde] results in increased expression of and affects the localization of CCT4 protein (PMID 38598786)
- [Sodium Chloride co-treated with pyrogallol 1,3-dimethyl ether] results in decreased expression of and affects the localization of CCT4 protein (PMID 38598786)
- [Sodium Chloride co-treated with Furaldehyde] results in increased expression of and affects the localization of CCT5 protein (PMID 38598786)
- [Sodium Chloride co-treated with pyrogallol 1,3-dimethyl ether] results in decreased expression of and affects the localization of CCT5 protein (PMID 38598786)
- [Sodium Chloride co-treated with Furaldehyde] results in increased expression of and affects the localization of CCT6A protein (PMID 38598786)
- [Sodium Chloride co-treated with pyrogallol 1,3-dimethyl ether] results in decreased expression of and affects the localization of CCT6A protein (PMID 38598786)
- [Sodium Chloride co-treated with Furaldehyde] results in increased expression of and affects the localization of CCT7 protein (PMID 38598786)
- [Sodium Chloride co-treated with pyrogallol 1,3-dimethyl ether] results in decreased expression of and affects the localization of CCT7 protein (PMID 38598786)
- [Sodium Chloride co-treated with Furaldehyde] results in increased expression of and affects the localization of CCT8 protein (PMID 38598786)
- [Sodium Chloride co-treated with pyrogallol 1,3-dimethyl ether] results in decreased expression of and affects the localization of CCT8 protein (PMID 38598786)
- [Sodium Chloride co-treated with Furaldehyde] results in decreased expression of and affects the localization of CD44 protein (PMID 38598786)
- [Sodium Chloride co-treated with Furaldehyde] results in increased expression of CD44 protein (PMID 38598786)
- [Sodium Chloride co-treated with pyrogallol 1,3-dimethyl ether] results in decreased expression of CD44 protein (PMID 38598786)
- [Sodium Chloride co-treated with pyrogallol 1,3-dimethyl ether] results in increased expression of and affects the localization of CD44 protein (PMID 38598786)
- [Sodium Chloride co-treated with Furaldehyde] results in decreased expression of and affects the localization of CD82 protein (PMID 38598786)
- [Sodium Chloride co-treated with Furaldehyde] results in increased expression of CD82 protein (PMID 38598786)
- [Sodium Chloride co-treated with pyrogallol 1,3-dimethyl ether] results in increased expression of and affects the localization of CD82 protein (PMID 38598786)
- [Sodium Chloride co-treated with Furaldehyde] results in increased expression of CDC37 protein (PMID 38598786)
- [Sodium Chloride co-treated with pyrogallol 1,3-dimethyl ether] results in decreased expression of CDC37 protein (PMID 38598786)
- [Sodium Chloride co-treated with Furaldehyde] results in decreased expression of and affects the localization of CDCP1 protein (PMID 38598786)
- [Sodium Chloride co-treated with pyrogallol 1,3-dimethyl ether] results in increased expression of and affects the localization of CDCP1 protein (PMID 38598786)
- [Sodium Chloride co-treated with Furaldehyde] results in decreased expression of and affects the localization of CDH1 protein (PMID 38598786)
- [Sodium Chloride co-treated with Furaldehyde] results in increased expression of CDH1 protein (PMID 38598786)
- [Sodium Chloride co-treated with pyrogallol 1,3-dimethyl ether] results in decreased expression of CDH1 protein (PMID 38598786)
- [Sodium Chloride co-treated with pyrogallol 1,3-dimethyl ether] results in increased expression of and affects the localization of CDH1 protein (PMID 38598786)
- [Sodium Chloride co-treated with Furaldehyde] results in increased expression of and affects the localization of CES2 protein (PMID 38598786)
- [Sodium Chloride co-treated with Furaldehyde] results in increased expression of CES2 protein (PMID 38598786)
- [Sodium Chloride co-treated with Furaldehyde] results in increased expression of and affects the localization of CFL1 protein (PMID 38598786)
- [Sodium Chloride co-treated with pyrogallol 1,3-dimethyl ether] results in decreased expression of and affects the localization of CFL1 protein (PMID 38598786)
- [Sodium Chloride co-treated with Furaldehyde] results in decreased expression of and affects the localization of CHMP4A protein (PMID 38598786)
- [Sodium Chloride co-treated with pyrogallol 1,3-dimethyl ether] results in increased expression of and affects the localization of CHMP4A protein (PMID 38598786)
- [Sodium Chloride co-treated with Furaldehyde] results in decreased expression of and affects the localization of CHMP4B protein (PMID 38598786)
- [Sodium Chloride co-treated with pyrogallol 1,3-dimethyl ether] results in increased expression of and affects the localization of CHMP4B protein (PMID 38598786)
- [Sodium Chloride co-treated with Furaldehyde] results in decreased expression of and affects the localization of CHORDC1 protein (PMID 38598786)
- [Sodium Chloride co-treated with Furaldehyde] results in decreased expression of CHORDC1 protein (PMID 38598786)
- [Sodium Chloride co-treated with Furaldehyde] results in decreased expression of and affects the localization of CKAP4 protein (PMID 38598786)
- [Sodium Chloride co-treated with Furaldehyde] results in increased expression of CKAP4 protein (PMID 38598786)
- [Sodium Chloride co-treated with pyrogallol 1,3-dimethyl ether] results in increased expression of and affects the localization of CKAP4 protein (PMID 38598786)
- [Sodium Chloride co-treated with Furaldehyde] results in decreased expression of CKB protein (PMID 38598786)
- [Sodium Chloride co-treated with Furaldehyde] results in increased expression of and affects the localization of CLIC1 protein (PMID 38598786)
- [Sodium Chloride co-treated with pyrogallol 1,3-dimethyl ether] results in decreased expression of and affects the localization of CLIC1 protein (PMID 38598786)
- [Sodium Chloride co-treated with Furaldehyde] results in increased expression of and affects the localization of CLIC3 protein (PMID 38598786)
- [Sodium Chloride co-treated with pyrogallol 1,3-dimethyl ether] results in decreased expression of and affects the localization of CLIC3 protein (PMID 38598786)
- [Sodium Chloride co-treated with Furaldehyde] results in increased expression of and affects the localization of CLIC4 protein (PMID 38598786)
- [Sodium Chloride co-treated with pyrogallol 1,3-dimethyl ether] results in decreased expression of and affects the localization of CLIC4 protein (PMID 38598786)
- [Sodium Chloride co-treated with pyrogallol 1,3-dimethyl ether] results in increased expression of and affects the localization of CLINT1 protein (PMID 38598786)
- [Sodium Chloride co-treated with Furaldehyde] results in increased expression of and affects the localization of CLIP1 protein (PMID 38598786)
- [Sodium Chloride co-treated with pyrogallol 1,3-dimethyl ether] results in decreased expression of and affects the localization of CLIP1 protein (PMID 38598786)
- [Sodium Chloride co-treated with pyrogallol 1,3-dimethyl ether] results in decreased expression of CLIP1 protein (PMID 38598786)
- [Sodium Chloride co-treated with Furaldehyde] results in decreased expression of and affects the localization of CLTB protein (PMID 38598786)
- [Sodium Chloride co-treated with Furaldehyde] results in increased expression of CLTB protein (PMID 38598786)
- [Sodium Chloride co-treated with pyrogallol 1,3-dimethyl ether] results in decreased expression of CLTB protein (PMID 38598786)
- [Sodium Chloride co-treated with pyrogallol 1,3-dimethyl ether] results in increased expression of and affects the localization of CLTB protein (PMID 38598786)
- [Sodium Chloride co-treated with Furaldehyde] results in decreased expression of CLTC protein (PMID 38598786)
- [Sodium Chloride co-treated with Furaldehyde] results in increased expression of and affects the localization of CLTC protein (PMID 38598786)
- [Sodium Chloride co-treated with pyrogallol 1,3-dimethyl ether] results in decreased expression of and affects the localization of CLTC protein (PMID 38598786)
- [Sodium Chloride co-treated with Furaldehyde] results in increased expression of and affects the localization of CMPK1 protein (PMID 38598786)
- [Sodium Chloride co-treated with Furaldehyde] results in increased expression of CMPK1 protein (PMID 38598786)
- [Sodium Chloride co-treated with pyrogallol 1,3-dimethyl ether] results in decreased expression of and affects the localization of CMPK1 protein (PMID 38598786)
- [Sodium Chloride co-treated with pyrogallol 1,3-dimethyl ether] results in decreased expression of CMPK1 protein (PMID 38598786)
- [Sodium Chloride co-treated with Furaldehyde] results in decreased expression of and affects the localization of CNBP protein (PMID 38598786)
- [Sodium Chloride co-treated with Furaldehyde] results in increased expression of CNBP protein (PMID 38598786)
- [Sodium Chloride co-treated with pyrogallol 1,3-dimethyl ether] results in increased expression of and affects the localization of CNBP protein (PMID 38598786)
- [Sodium Chloride co-treated with Furaldehyde] results in increased expression of and affects the localization of CNDP2 protein (PMID 38598786)
- [Sodium Chloride co-treated with Furaldehyde] results in increased expression of CNDP2 protein (PMID 38598786)
- [Sodium Chloride co-treated with pyrogallol 1,3-dimethyl ether] results in decreased expression of and affects the localization of CNDP2 protein (PMID 38598786)
- [Sodium Chloride co-treated with pyrogallol 1,3-dimethyl ether] results in decreased expression of CNDP2 protein (PMID 38598786)
- [Sodium Chloride co-treated with Furaldehyde] results in decreased expression of and affects the localization of CNN2 protein (PMID 38598786)
- [Sodium Chloride co-treated with Furaldehyde] results in decreased expression of and affects the localization of CNP protein (PMID 38598786)
- [Sodium Chloride co-treated with Furaldehyde] results in decreased expression of CNP protein (PMID 38598786)
- [Sodium Chloride co-treated with Furaldehyde] results in decreased expression of and affects the localization of COL17A1 protein (PMID 38598786)
- [Sodium Chloride co-treated with Furaldehyde] results in increased expression of COL17A1 protein (PMID 38598786)
- [Sodium Chloride co-treated with pyrogallol 1,3-dimethyl ether] results in decreased expression of COL17A1 protein (PMID 38598786)
- [Sodium Chloride co-treated with pyrogallol 1,3-dimethyl ether] results in increased expression of and affects the localization of COL17A1 protein (PMID 38598786)
- [Sodium Chloride co-treated with pyrogallol 1,3-dimethyl ether] results in increased expression of COMT protein (PMID 38598786)
- [Sodium Chloride co-treated with Furaldehyde] results in decreased expression of COPA protein (PMID 38598786)
- [Sodium Chloride co-treated with Furaldehyde] results in increased expression of and affects the localization of COPA protein (PMID 38598786)
- [Sodium Chloride co-treated with pyrogallol 1,3-dimethyl ether] results in decreased expression of and affects the localization of COPA protein (PMID 38598786)
- [Sodium Chloride co-treated with pyrogallol 1,3-dimethyl ether] results in increased expression of COPA protein (PMID 38598786)
- [Sodium Chloride co-treated with Furaldehyde] results in decreased expression of COPB1 protein (PMID 38598786)
- [Sodium Chloride co-treated with pyrogallol 1,3-dimethyl ether] results in decreased expression of and affects the localization of COPB1 protein (PMID 38598786)
- [Sodium Chloride co-treated with Furaldehyde] results in decreased expression of COPB2 protein (PMID 38598786)
- [Sodium Chloride co-treated with Furaldehyde] results in increased expression of and affects the localization of COPB2 protein (PMID 38598786)
- [Sodium Chloride co-treated with pyrogallol 1,3-dimethyl ether] results in decreased expression of and affects the localization of COPB2 protein (PMID 38598786)
- [Sodium Chloride co-treated with Furaldehyde] results in decreased expression of COPG1 protein (PMID 38598786)
- [Sodium Chloride co-treated with pyrogallol 1,3-dimethyl ether] results in decreased expression of and affects the localization of COPG1 protein (PMID 38598786)
- [Sodium Chloride co-treated with pyrogallol 1,3-dimethyl ether] results in increased expression of COPG1 protein (PMID 38598786)
- [Sodium Chloride co-treated with Furaldehyde] results in increased expression of and affects the localization of COPS4 protein (PMID 38598786)
- [Sodium Chloride co-treated with Furaldehyde] results in increased expression of COPS4 protein (PMID 38598786)
- [Sodium Chloride co-treated with pyrogallol 1,3-dimethyl ether] results in decreased expression of COPS4 protein (PMID 38598786)
- [Sodium Chloride co-treated with Furaldehyde] results in increased expression of and affects the localization of CORO1C protein (PMID 38598786)
- [Sodium Chloride co-treated with pyrogallol 1,3-dimethyl ether] results in decreased expression of and affects the localization of CORO1C protein (PMID 38598786)
- [Sodium Chloride co-treated with Furaldehyde] results in increased expression of and affects the localization of COTL1 protein (PMID 38598786)
- [Sodium Chloride co-treated with pyrogallol 1,3-dimethyl ether] results in decreased expression of COTL1 protein (PMID 38598786)
- [Sodium Chloride co-treated with Furaldehyde] results in increased expression of and affects the localization of COX4I1 protein (PMID 38598786)
- [Sodium Chloride co-treated with Furaldehyde] results in increased expression of COX4I1 protein (PMID 38598786)
- [Sodium Chloride co-treated with Furaldehyde] results in increased expression of COX5A protein (PMID 38598786)
- [Sodium Chloride co-treated with Furaldehyde] results in decreased expression of and affects the localization of CPNE1 protein (PMID 38598786)
- [Sodium Chloride co-treated with pyrogallol 1,3-dimethyl ether] results in increased expression of and affects the localization of CPNE1 protein (PMID 38598786)
- [Sodium Chloride co-treated with Furaldehyde] results in decreased expression of and affects the localization of CPNE3 protein (PMID 38598786)
- [Sodium Chloride co-treated with pyrogallol 1,3-dimethyl ether] results in decreased expression of CPNE3 protein (PMID 38598786)
- [Sodium Chloride co-treated with pyrogallol 1,3-dimethyl ether] results in increased expression of and affects the localization of CPNE3 protein (PMID 38598786)
- [Sodium Chloride co-treated with Furaldehyde] results in decreased expression of and affects the localization of CPSF6 protein (PMID 38598786)
- [Sodium Chloride co-treated with pyrogallol 1,3-dimethyl ether] results in decreased expression of CPSF6 protein (PMID 38598786)
- [Sodium Chloride co-treated with pyrogallol 1,3-dimethyl ether] results in increased expression of and affects the localization of CPSF6 protein (PMID 38598786)
- [Sodium Chloride co-treated with Furaldehyde] results in increased expression of and affects the localization of CRABP2 protein (PMID 38598786)
- [Sodium Chloride co-treated with Furaldehyde] results in increased expression of CRABP2 protein (PMID 38598786)
- [Sodium Chloride co-treated with pyrogallol 1,3-dimethyl ether] results in decreased expression of and affects the localization of CRABP2 protein (PMID 38598786)
- [Sodium Chloride co-treated with pyrogallol 1,3-dimethyl ether] results in decreased expression of CRABP2 protein (PMID 38598786)
- [Sodium Chloride co-treated with pyrogallol 1,3-dimethyl ether] results in increased expression of and affects the localization of CRYAB protein (PMID 38598786)
- [Sodium Chloride co-treated with Furaldehyde] results in decreased expression of CRYBG1 protein (PMID 38598786)
- [Sodium Chloride co-treated with pyrogallol 1,3-dimethyl ether] results in decreased expression of and affects the localization of CRYBG1 protein (PMID 38598786)
- [Sodium Chloride co-treated with pyrogallol 1,3-dimethyl ether] results in increased expression of CRYBG1 protein (PMID 38598786)
- [Sodium Chloride co-treated with Furaldehyde] results in decreased expression of CRYBG2 protein (PMID 38598786)
- [Sodium Chloride co-treated with Furaldehyde] results in increased expression of and affects the localization of CRYBG2 protein (PMID 38598786)
- [Sodium Chloride co-treated with pyrogallol 1,3-dimethyl ether] results in decreased expression of and affects the localization of CRYBG2 protein (PMID 38598786)
- [Sodium Chloride co-treated with pyrogallol 1,3-dimethyl ether] results in increased expression of CRYBG2 protein (PMID 38598786)
- [Sodium Chloride co-treated with Furaldehyde] results in increased expression of CRYZ protein (PMID 38598786)
- [Sodium Chloride co-treated with Furaldehyde] results in increased expression of and affects the localization of CS protein (PMID 38598786)
- [Sodium Chloride co-treated with pyrogallol 1,3-dimethyl ether] results in decreased expression of and affects the localization of CS protein (PMID 38598786)
- [Sodium Chloride co-treated with Furaldehyde] results in decreased expression of CSE1L protein (PMID 38598786)
- [Sodium Chloride co-treated with Furaldehyde] results in increased expression of and affects the localization of CSE1L protein (PMID 38598786)
- [Sodium Chloride co-treated with pyrogallol 1,3-dimethyl ether] results in decreased expression of and affects the localization of CSE1L protein (PMID 38598786)
- [Sodium Chloride co-treated with Furaldehyde] results in decreased expression of and affects the localization of CSNK1A1L protein (PMID 38598786)
- [Sodium Chloride co-treated with pyrogallol 1,3-dimethyl ether] results in increased expression of and affects the localization of CSNK1A1L protein (PMID 38598786)
- [Sodium Chloride co-treated with Furaldehyde] results in decreased expression of and affects the localization of CSNK1D protein (PMID 38598786)
- [Sodium Chloride co-treated with pyrogallol 1,3-dimethyl ether] results in increased expression of and affects the localization of CSNK1D protein (PMID 38598786)
- [Sodium Chloride co-treated with Furaldehyde] results in decreased expression of and affects the localization of CSRP1 protein (PMID 38598786)
- [Sodium Chloride co-treated with Furaldehyde] results in increased expression of CSTA protein (PMID 38598786)
